Cisplatin Drug Metabolism Action Pathway (PW144634)

Organism: Homo sapiens
Category: Drug Action

Compounds and other labels in the diagram:
Cisplatin